2-chloro-4-methyl-cis,cis-muconate (cpd22752) in ModelSEED biochemistry

formula C7H5ClO4, charge -2, mass 190.0; SMILES CC(=C/C(=O)[O-])/C=C(/Cl)C(=O)[O-]; InChIKey RPZYZLTUMGKDMA-YMDHRIDOSA-L

MetaCyc CPD-10643

Formed in:
- O2 + 3-chloro-5-methylcatechol => 2 H+ + 2-chloro-4-methyl-cis,cis-muconate (rxn25916)
Consumed in:
- H+ + 2-chloro-4-methyl-cis,cis-muconate => 2-chloro-4-methyl-cis-dienelactone (rxn25917)
- H+ + 2-chloro-4-methyl-cis,cis-muconate <=> 5-chloro-3-methyl-cis-dienelactone (rxn25918)